L-ascorbate degradation in Salmonella agona (strain SL483)

Class: Cofactor degradation

Sub-pathway: D-xylulose 5-phosphate from L-ascorbate
Step 1 of 4: Probable L-ascorbate-6-phosphate lactonase UlaG, gene ulaG (SeAg_B4660), UniProt B5F3A8, EC 3.1.1.-
  L-ascorbate 6-phosphate + H2O = 3-dehydro-L-gulonate 6-phosphate [RHEA:28803]
  Cofactors: a divalent metal cation
  Location: Cytoplasm
  Evidence for the pathway: by sequence model
Step 2 of 4: 3-keto-L-gulonate-6-phosphate decarboxylase UlaD, gene ulaD (SeAg_B4664), UniProt B5F3B2, EC 4.1.1.85
  3-dehydro-L-gulonate 6-phosphate + H(+) = L-xylulose 5-phosphate + CO2 [RHEA:14353]
  Cofactors: Mg(2+)
  Evidence for the pathway: by sequence model
Step 3 of 4: L-ribulose-5-phosphate 3-epimerase UlaE, gene ulaE (SeAg_B4665), UniProt B5F3B3, EC 5.1.3.22
  L-ribulose 5-phosphate = L-xylulose 5-phosphate [RHEA:18497]
  Evidence for the pathway: by sequence model
Step 4 of 4: L-ribulose-5-phosphate 4-epimerase UlaF, gene ulaF (SeAg_B4666), UniProt B5F3B4, EC 5.1.3.4
  L-ribulose 5-phosphate = D-xylulose 5-phosphate [RHEA:22368]
  Cofactors: Zn(2+)
  Evidence for the pathway: by sequence model
